Protein: ELMO1 (engulfment and cell motility 1)
Organism: Homo sapiens
Source: PhosphoSitePlus regulatory sites
Protein type: Cytoskeletal; Motility/polarity/chemotaxis
UniProt: Q92556

Modified sites with a known effect (5):
- Y18 phosphorylation: AIEWPGAyPKLMEID | function: molecular association, regulation; intracellular localization | protein binding: NCK1 (induced); RHOG (induced) | note: Nck1 enhances ELMO1 and RhoG interaction and promotes Rac1 activity;  localization of ELMO1 to the plasma membrane | PMID 24928514
- Y216 phosphorylation: VLNSHDLyQKVAQEI | domain ELMO_ARM | function: molecular association, regulation; intracellular localization | protein binding: NCK1 (induced); RHOG (induced) | note: Nck1 enhances ELMO1 and RhoG interaction and promotes Rac1 activity;  localization of ELMO1 to the plasma membrane | PMID 24928514
- Y395 phosphorylation: AKHHQDAyIRIVLEN | domain ELMO_CED12 | function: molecular association, regulation; intracellular localization | protein binding: NCK1 (induced); RHOG (induced) | note: Nck1 enhances ELMO1 and RhoG interaction and promotes Rac1 activity;  localization of ELMO1 to the plasma membrane | PMID 24928514
- Y511 phosphorylation: SKLQNLSyTEILKIR | function: molecular association, regulation; intracellular localization | process: cytoskeletal reorganization | protein binding: NCK1 (induced); RHOG (induced) | note: mutation of this site impairs cell migration and phagocytosis; Nck1 enhances ELMO1 and RhoG interaction and promotes Rac1 activity;  localization of ELMO1 to the plasma membrane | PMID 15952790; 24928514
- Y724 phosphorylation: PSNYDFVyDCN____ | process: cell motility, induced; cell adhesion, induced | PMID 26205662
